(R)-3-hydroxydecanoyl-ACP (Homo sapiens): relations recorded in Recon X
Pathway Commons derived these pairs by rule from the database's reactions. Any PMIDs belong to those reactions, and may not test the pair.

(R)-3-hydroxydecanoyl-ACP is produced from 3-Oxodecanoyl-[acp] [PMID 4452359, 6137188, 7567999, 7834997, 8962082, 11750882]; trans-Dec-2-enoyl-[acp] [PMID 7567999].
(R)-3-hydroxydecanoyl-ACP is used to produce 3-Oxodecanoyl-[acp] [PMID 4452359, 6137188, 7567999, 7834997, 8962082, 11750882]; trans-Dec-2-enoyl-[acp] [PMID 7567999].